A model for controlling the balance between PhoR autokinase and phosphatase activities in B
Activation of the PhoPR-Mediated Response to Phosphate Limitation Is Regulated by Wall Teichoic Acid Metabolism in Bacillus subtilis. Kevin M. Devine. Front Microbiol. 2018;9:2678. PMC6232261, F2

A model for controlling the balance between PhoR autokinase and phosphatase activities in B. subtilis and B. spizizenii generated by intermediates in wall teichoic acid metabolism. In B. subtilis and B. spizizenii it is proposed that autokinase and phosphatase modes of PhoR activity are determined by WTA biosynthetic intermediates levels. (A) The metabolic pathway for WTA biosynthesis in B. spizizenii is shown with the final Lipid V product being composed of poly(ribitol phosphate) attached to a lipid carrier (jagged lines) by a linker composed of pyrophosphate, modified sugars (GlcNAc, ManNAc) and a single glycerol phosphate moiety. The genomic organization of the biosynthetic genes is shown in the box. It is proposed that the TarA or TarB enzyme product activates PhoR autokinase activity (arrows with broken lines to indicate a putative interaction). The level of activating intermediate will be determined by the balance between WTA and teichuronic acid synthesis in phosphate limited cells because of the reciprocal relationship between these two metabolic pathways. (B) The metabolic pathway for WTA biosynthesis in B. subtilis is shown with the final Lipid V product being composed of poly(glycerol phosphate). The genomic organization of the biosynthetic genes (in box) shows that the tagAB operon is repressed by activated PhoP∼P (-). It is proposed that the TagA or TagB enzyme product activates PhoR autokinase activity (arrows with broken lines). However, in B. subtilis Lipid V composed of poly(glycerol phosphate) can inhibit PhoR autokinase activity (shown in vitro, blue line with block). Thus the balance between PhoR autokinase and phosphatase activities will be determined by the level of the activating intermediates (TagA or TagB, black arrows), by the extent to which teichuronic acid synthesis is activated and WTA synthesis is repressed by PhoP∼P and by the level of the inhibitory Lipid V composed of poly(glycerol phosphate), blue line with block).
